Pathway: N(7)-methylguanine-tRNA biosynthesis
Organism: Corynebacterium efficiens (strain DSM 44549 / YS-314 / AJ 12310 / JCM 11189 / NBRC 100395)

Class: tRNA modification

Member: tRNA (guanine-N(7)-)-methyltransferase, gene trmB (CE2696), UniProt Q8FM11, EC 2.1.1.33
  guanosine(46) in tRNA + S-adenosyl-L-methionine = N(7)-methylguanosine(46) in tRNA + S-adenosyl-L-homocysteine [RHEA:42708]
  Function: Catalyzes the formation of N(7)-methylguanine at position 46 (m7G46) in tRNA.
  Evidence for the pathway: by sequence model
